Pathway figure: Expression and crucial role of long non-coding RNA FGD5-AS1 in human cancers
Paper: Expression and crucial role of long non-coding RNA FGD5-AS1 in human cancers. Lixu Zhu, et al. Am J Transl Res. 2021;13(10):10964-10976. PMC8581873, F2
Automatic matches of the figure's words to Homo sapiens gene names (unchecked): FGD5-AS1, FGFRL1, DDX5, WEE1

Caption: The regulatory mechanisms of FGD5-AS1 in lung cancer. FGD5-AS1 promoted NSCLC cell proliferation through a series of pathways, including the FGD5-AS1/miR-107/FGFRL1 pathway, the FGD5-AS1/miR-493-5p/DDX5 pathway, and the FGD5-AS1/miR-140-5p/WEE1 pathway. FGD5-AS1 increased the level of FGFRL1 by sponging miR-107. FGD5-AS1 also significantly downregulated miR-493-5p levels to promote the expression of DDX5 and enhanced the expression of WEE1 by sponging miR-140-5p.
